Reaction: 7,8-Dihydroneopterin <-> 7,8-Dihydromonapterin (SABIO-RK)

Escherichia coli: dihydroneopterin triphosphate 2'-epimerase (EC 5.1.99.7), folX (P0AC19). Source: Biosynthesis of pteridines in Escherichia coli. Structural and mechanistic similarity of dihydroneopterin-triphosphate epimerase and dihydroneopterin aldolase (PMID 9651328).
  7,8-Dihydroneopterin => 7,8-Dihydromonapterin; rate law Michaelis-Menten; recombinant; pH 6.2, 37 °C; Km(7,8-Dihydroneopterin) 0.000149 M, Vmax 2.639e-07 mol s^-1 g^-1
  7,8-Dihydromonapterin => 7,8-Dihydroneopterin; rate law Michaelis-Menten; recombinant; pH 6.2, 37 °C; Vmax 1.861e-07 mol s^-1 g^-1, Km(7,8-Dihydromonapterin) 6.6e-05 M
Escherichia coli: 7,8-dihydroneopterin epimerase (EC 5.1.99.8), folB (P0AC16). Source: Biosynthesis of pteridines in Escherichia coli. Structural and mechanistic similarity of dihydroneopterin-triphosphate epimerase and dihydroneopterin aldolase (PMID 9651328).
  7,8-Dihydroneopterin => 7,8-Dihydromonapterin; rate law Michaelis-Menten; recombinant; pH 6.2, 37 °C; Vmax 5.639e-06 mol s^-1 g^-1, Km(7,8-Dihydroneopterin) 4.5e-05 M
  7,8-Dihydromonapterin => 7,8-Dihydroneopterin; rate law Michaelis-Menten; recombinant; pH 6.2, 37 °C; Km(7,8-Dihydromonapterin) 5.7e-05 M, Vmax 4.333e-06 mol s^-1 g^-1
Haemophilus influenzae: 7,8-dihydroneopterin epimerase (EC 5.1.99.8), folB (P46362). Source: Biosynthesis of pteridines in Escherichia coli. Structural and mechanistic similarity of dihydroneopterin-triphosphate epimerase and dihydroneopterin aldolase (PMID 9651328).
  7,8-Dihydroneopterin => 7,8-Dihydromonapterin; rate law Michaelis-Menten; recombinant; pH 6.2, 37 °C; Km(7,8-Dihydroneopterin) 4.3e-05 M, Vmax 4.639e-07 mol s^-1 g^-1
  7,8-Dihydromonapterin => 7,8-Dihydroneopterin; rate law Michaelis-Menten; recombinant; pH 6.2, 37 °C; Km(7,8-Dihydromonapterin) 1.9e-05 M, Vmax 3.972e-07 mol s^-1 g^-1